MNXR184218: reaction in the MetaNetX namespace

Reaction: diphosphate (MNXM11) + (S)-beta-tyrosyl-[SgcC2] (MNXM147654) + AMP (MNXM728294) = ATP (MNXM3) + (3S)-3-Azaniumyl-3-(4-hydroxyphenyl)propanoate (MNXM4326) + ACP (MNXM740696)
Not balanced or not checked.
Compounds:
- diphosphate (MNXM11; chebi:33019), HO7P2, charge -3, SMILES [H]OP(=O)([O-])OP(=O)([O-])[O-]
- (S)-beta-tyrosyl-[SgcC2] (MNXM147654; metacycM:SgcC2-beta-tyrosine), C23H35N4O10PS*2, charge 0, SMILES [*]N[C@@H](COP(=O)([O-])OCC(C)(C)[C@@H](O)C(=O)NCCC(=O)NCCSC(=O)C[C@H]([NH3+])C1=CC=C(O)C=C1)C([*])=O
- AMP (MNXM728294; chebi:456215), C10H12N5O7P, charge -2, SMILES NC1=NC=NC2=C1N=CN2[C@@H]1O[C@H](COP(=O)([O-])[O-])[C@@H](O)[C@H]1O
- ATP (MNXM3; chebi:30616), C10H12N5O13P3, charge -4, SMILES NC1=NC=NC2=C1N=CN2[C@@H]1O[C@H](COP(=O)([O-])OP(=O)([O-])OP(=O)([O-])[O-])[C@@H](O)[C@H]1O
- (3S)-3-Azaniumyl-3-(4-hydroxyphenyl)propanoate (MNXM4326; chebi:181384), C9H11NO3, charge 0, SMILES [NH3+][C@@H](CC(=O)[O-])C1=CC=C(O)C=C1
- ACP (MNXM740696; seedM:cpd11493)

The same reaction in each source database:
- ModelSEED rxn41728: ATP + beta-Tyrosine + ACP = PPi + AMP + SgcC2-beta-tyrosine
